superpathway of pyrimidine deoxyribonucleotides de novo biosynthesis (E. coli)

18 reactions in ModelSEED biochemistry, ordered through shared intermediates.

1. ATP:dCDP phosphotransferase (rxn01673): ATP + dCDP <=> ADP + dCTP. EC 2.7.4.6; dG'0 -0.3 +/- 1.5 kcal/mol (dGPredictor)
2. dCTP aminohydrolase (rxn01672): H2O + H+ + dCTP <=> NH3 + dUTP. EC 3.5.4.13; dG'0 -6.0 +/- 0.7 kcal/mol (eQuilibrator)
3. dUTP nucleotidohydrolase (rxn01519): H2O + dUTP => PPi + H+ + dUMP. EC 3.6.1.19, 3.6.1.23; dG'0 -9.5 +/- 1.6 kcal/mol (dGPredictor)
4. 5,10-Methylenetetrahydrofolate:dUMP C-methyltransferase (rxn01520): 5-10-Methylenetetrahydrofolate + dUMP => dTMP + Dihydrofolate. EC 2.1.1.45
5. ATP:dTMP phosphotransferase (rxn01513): ATP + dTMP <=> ADP + dTDP. EC 2.7.4.12, 2.7.4.13, 2.7.4.9; dG'0 -0.2 +/- 0.0 kcal/mol (openTECR)
6. ATP:dTDP phosphotransferase (rxn01512): ATP + dTDP <=> ADP + TTP. EC 2.7.4.6; dG'0 -0.3 +/- 1.5 kcal/mol (dGPredictor)
7. CDPREDUCT-RXN.c (rxn19277): H2O + dCDP + Ox-Thioredoxin <=> CDP + Red-Thioredoxin. EC 1.17.4.1
8. unnamed reaction (rxn43505): H2O + CO2 => Formate + CTP + H+
9. CTP phosphohydrolase (rxn00408): H2O + CTP => Phosphate + H+ + CDP. EC 3.6.1.15, 3.6.1.5; dG'0 -6.7 +/- 1.5 kcal/mol (dGPredictor)
10. unnamed reaction (rxn44805): H2O + CO2 => Formate + UTP + H+
11. RXN0-724.c (rxn26472): UTP + 2 H+ + Reduced-flavodoxins <=> H2O + dUTP + Oxidized-flavodoxins
12. ATP:dUDP phosphotransferase (rxn01678): ATP + dUDP <=> ADP + dUTP. EC 2.7.4.6; dG'0 -0.3 +/- 1.5 kcal/mol (dGPredictor)
13. RIBONUCLEOSIDE-DIP-REDUCTII-RXN.c (rxn20782): H2O + dCDP + Reduced-NrdH-Proteins <=> 4 H+ + CDP + Oxidized-NrdH-Proteins. EC 1.17.4.-
14. unnamed reaction (rxn48388): H2O + dCDP + Oxidized-NrdH-Proteins <=> CDP + Reduced-NrdH-Proteins
15. RXN0-722.c (rxn26470): UDP + Reduced-NrdH-Proteins <=> H2O + dUDP + Oxidized-NrdH-Proteins. EC 1.17.4.-
16. UDPREDUCT-RXN.c (rxn27415): H2O + dUDP + Ox-Thioredoxin <=> UDP + Red-Thioredoxin. EC 1.17.4.1
17. RXN0-723.c (rxn26471): CTP + 2 H+ + Reduced-flavodoxins <=> H2O + dCTP + Oxidized-flavodoxins
18. unnamed reaction (rxn47426): dUMP + METHYLENE-THF-GLU-N <=> dTMP + DIHYDROFOLATE-GLU-N. EC 2.1.1.45

Classes: Pyrimidine Deoxyribonucleotide De Novo Biosynthesis; Pyrimidine Nucleotide De Novo Biosynthesis; 2'-Deoxyribonucleotide Biosynthesis; Pyrimidine Nucleotide Biosynthesis; Nucleoside and Nucleotide Biosynthesis

Contains: pyrimidine deoxyribonucleotides de novo biosynthesis I; pyrimidine deoxyribonucleotides de novo biosynthesis II